Kpna2: innate immunity interactions
Curated in InnateDB. Organism: Mus musculus.

- Complex of 291 interactors (physical association; G3bp1 rna, Mug1 rna, Sepsecs rna, Kif24 rna, Rtn3 rna, Tmem210 rna, Bpifb5 rna, Bcas1 rna, Mamld1 rna, 4933411K16Rik rna, Mfge8 rna, Tead3 rna, Cope rna, P4htm rna, Dnttip1 rna, Rab11fip2 rna, Dnajc10 rna, Src rna, Fbxo28 rna, Fstl4 rna, Mrpl15 rna, Zc3h10 rna, Mob3b rna, Mt4 rna, Bdkrb1 rna, Hmox1 rna, 6030452D12Rik rna, Ubr3 rna, Ikbke rna, Ctnna1 rna, Dcaf7 rna, Kndc1 rna, Camk1g rna, Dcaf5 rna, Hira rna, Ranbp2 rna, Kpnb1 rna, Mink1 rna, BC025446 rna, 1700019G17Rik rna, Ddx17 rna, Taar9 rna, Pgf rna, Mapk8ip2 rna, Rps2 rna, Slc25a4 rna, Chid1 rna, Slc25a1 rna, Pycrl rna, Tmprss3 rna, Gm6460 rna, Draxin rna, Tnxb rna, Fus rna, Rangap1 rna, Stk17b rna, Gtpbp6 rna, Fgfr4 rna, Miox rna, 2310061C15Rik rna, Tnrc6c rna, Nlrc5 rna, Epn1 rna, Dlst rna, Neu1 rna, Asb13 rna, Rere rna, Luc7l2 rna, Srsf1 rna, Ccnc rna, Ebf4 rna, Chd4 rna, Mknk2 rna, Hadh rna, Scarf2 rna, 2310036O22Rik rna, Acsf2 rna, Cxcr4 rna, Ddi2 rna, Mtch2 rna, Zfp692 rna, Ifngr2 rna, March6 rna, Rundc3a rna, Snhg3 rna, Kpna2 rna, Sox15 rna, BC005537 rna, Hdac10 rna, Pcsk7 rna, Npm3 rna, Pfkl rna, Gabarap rna, Serpina10 rna, Ddx51 rna, Sdk2 rna, Csnk1g2 rna, Pi4ka rna, Rnf115 rna, Sumo3 rna, Gnpat rna, Masp2 rna, Tbrg4 rna, Vamp2 rna, Sdf2l1 rna, Alg9 rna, Cth rna, Parvg rna, Tssk5 rna, Sh3rf1 rna, Zranb2 rna, Sec24c rna, Recql5 rna, Psmd6 rna, Parl rna, Rsl24d1 rna, Rnf5 rna, Mdn1 rna, Rab4b rna, Rexo1 rna, Thumpd3 rna, Atp13a2 rna, Pou2af1 rna, Timm23 rna, Chd3 rna, Tmbim6 rna, Ifrd2 rna, Srsf5 rna, Gnas rna, Smg5 rna, Hnrnpab rna, Mal rna, Pex19 rna, Srpr rna, Rnf4 rna, Olfr1163 rna, Traf2 rna, Bap1 rna, Aspa rna, Shisa5 rna, Acaca rna, Ddx50 rna, Olfr684 rna, Rbx1 rna, Coq6 rna, Dtnb rna, Eif4g1 rna, Morc2a rna, Opn5 rna, Anapc2 rna, Lrrc33 rna, Rabggtb rna, Pdia6 rna, Tcf3 rna, Glt8d1 rna, Wdr61 rna, Inhbb rna, Adnp2 rna, Ilf3 rna, Ubp1 rna, Ranbp3 rna, R3hdm1 rna, Mcm7 rna, Xrn2 rna, Hiat1 rna, Mcm4 rna, Pa2g4 rna, P2rx4 rna, Dand5 rna, Slc29a1 rna, Elovl1 rna, Ccna2 rna, Rbm38 rna, Dtymk rna, Appbp2 rna, ORF61 rna, Mef2d rna, Mkrn1 rna, Tkt rna, Ddx49 rna, Dgkz rna, Amy1 rna, Nat10 rna, Ankzf1 rna, Cabin1 rna, Ptp4a2 rna, Lactb2 rna, Pml rna, Imp3 rna, Polr2d rna, Bst2 rna, Emd rna, 2010204K13Rik rna, D4Wsu53e rna, Lrrc71 rna, Rcl1 rna, Arhgap23 rna, Ahcy rna, Bhlhe40 rna, Cyb5r1 rna, Bag3 rna, Ivns1abp rna, Lphn1 rna, Ak2 rna, Spcs3 rna, Tug1 rna, Nedd8 rna, B4galt1 rna, Pitpnm2 rna, 2410001C21Rik rna, Actc1 rna, Rasal1 rna, Rnf123 rna, TDPOZ1 rna, 1300001I01Rik rna, Xrcc6bp1 rna, Rer1 rna, Cyb5b rna, Pcnp rna, Stmn1 rna, Nup62 rna, Gna11 rna, Ncapd2 rna, Dpp7 rna, Vipas39 rna, Arfgap1 rna, Cd72 rna, Mll2 rna, Klhdc2 rna, Mll3 rna, Rmnd1 rna, 2810008D09Rik rna, Wdr77 rna, Slc35c2 rna, Tlk2 rna, Pdcd6 rna, Irf3 rna, Rgl2 rna, Rrnad1 rna, Clk1 rna, BC005624 rna, Zcchc17 rna, Fermt3 rna, Dync1li1 rna, Ing4 rna, Ace rna, Mettl22 rna, Tef rna, Dnaja3 rna, Pafah1b3 rna, Pdcd11 rna, Atp2a1 rna, Sall1 rna, Ctsa rna, Atg4d rna, Rbm6 rna, Slc25a12 rna, Psmb7 rna, Dctn2 rna, Ino80 rna, Chtop rna, Fbxl3 rna, Bmi1 rna, Csnk1d rna, Arl1 rna, Clcn4-2 rna, Tuba3a rna, Oxct1 rna, Trim25 rna, Tbc1d23 rna, Pnp rna, Mbtd1 rna, Trim11 rna, Akt3 rna, Kif1c rna, Prpsap1 rna, Smap2 rna, Larp1 rna, Olfr456 rna, Supt4h1 rna, Spata2 rna, Uhrf1bp1l rna, Sae1 rna). rna immunoprecipitation, B cell, spleen, PMID 23553835
- Eed interacts with Kpna2 (physical association). coimmunoprecipitation, stem cell, embryo, PMID 24457600; affinity chromatography technology, PMID 24457600
- LEF1 physically interacts with Kpna2 (physical interaction). pull down, PMID 8631802; two hybrid, PMID 8631802